p-Xylene: biotransformation pathway (enviPath, EAWAG-BBD)

Xylene is the "X" in the BTEX chemicals (Benzene, Toluene, Ethylbenzene, and Xylene) which are volatile organic compounds, common constituents of gasoline, and common groundwater contaminants. Nearly all para-xylene recovered from petroleum in the US is consumed in the manufacture of terephthalic acid (PTA), which is used in the production of polyester fiber, resin, and film. Some para-xylene is used as a solvent and in the manufacture of di-paraxylene and herbicides. United States industry consumed over 6 million pounds of para-xylene in 1995. The metabolic enzymes in this pathway have been shown to have similar specificty for toluene, para-xylene, and meta-xylene. [http://www.ncbi.nlm.nih.gov/pubmed/4850728|Davey and Gibson (1974)] report that para-xylene is degraded to 4-methylcatechol by the oxidation of a methyl substituent to an alcohol group and the addition of another alcohol group. [http://www.ncbi.nlm.nih.gov/pubmed/4342906|Murray and Duggleby (1972)] report that 4-methylcatechol is degraded by the meta (or alpha-ketoacid) pathway, in which the aromatic ring of 4-methylcatechol is cleaved in the meta-position. [http://www.ncbi.nlm.nih.gov/pubmed/7783002|Gunther and Schlosser (1994)] report that 4-methylcatechol is also degraded by ortho-cleavage to 4-methylmuconolactone. Ralstonia eutropha JMP134 degrades 4-methylcatechol via this route, converting 4-methylmuconolactone to 4-methyl-3-oxoadipate in several steps ([http://www.ncbi.nlm.nih.gov/pubmed/9461415|Erb et al., 1998]). Rhodococcus sp. strain YU6 is able to metabolize o-xylene via direct ring oxidation and meta-cleavage ([http://www.ncbi.nlm.nih.gov/pubmed/16145546|Jang et al., 2005]). The m-xylene and o-xylene pathways are also included in the EAWAG-BBD.